Reaction: Rtotal c (MNXM739608) [side 1] = Rtotal c (MNXM739608) [side 2]
Mass and charge balanced. Transport between compartments.

The same reaction in each source database:
- BiGG: Rtotal c [model boundary] = Rtotal c [extracellular]
- BiGG: Rtotal c [cytosol] = Rtotal c [extracellular]
- BiGG: Rtotal c [endoplasmic reticulum] = Rtotal c [cytosol]
- BiGG: Rtotal c [Golgi] = Rtotal c [cytosol]
- BiGG: Rtotal c [lysosome] = Rtotal c [cytosol]
- BiGG: Rtotal c [peroxisome] = Rtotal c [cytosol]

Names: R total exchange; RTOTAL transport; Fatty Acid Intracellular Transport; Fatty acid intracellular transport

Source identifiers: BiGG EX_Rtotal_e, BiGG RTOTALt, BiGG Rtotalter, BiGG Rtotaltg, BiGG Rtotaltl, BiGG Rtotaltp
MetaNetX MNXR151471
